# NtrC regulon

Organism: Psychromonas ingrahamii 37
Source: RegPrecise 3
Regulator type: Transcription factor
Regulation mode: activator (repressor)
Size: 3 genes in 2 operons
Method: comparative genomics reconstruction; positions are relative to the first gene's start codon

Regulated operons:
- glnK-amtB. Site: TGCACTTTTTTGGTGCA at -175 (score 5.4). Genes: glnK (Ping_3026): Nitrogen regulatory protein P-II; amtB (Ping_3025): Ammonium transporter.
- glnA. Sites: CGCACCAAGCTGGAGCA at -182 (score 4.8); CGCACCATAATAGAGCA at -161 (score 5.1). Genes: glnA (Ping_3484): Glutamine synthetase type I (EC 6.3.1.2).

Biological process: Nitrogen assimilation
Effector: Phosphorylated NtrB, signal histidine kinase
Regulator family: Fis
Regulator locus tag: Ping_3488
Regulog: NtrC - Psychromonadaceae/Aeromonadales
